# Fenoxycarb
KEGG compound C11078

[Properties]
Formula: C17H19NO4
Exact mass: 301.1314
Mol weight: 301.34

[Classification]
Pesticides > Pesticides > Insecticides > Carbamate insecticides

[Cross-references]
CAS: 72490-01-8
PubChem: 13260
ChEBI: 5009
J-GLOBAL: J296.319A
